An enzyme

## Reaction
- S-adenosyl-L-methionine + 3-hydroxy-5-methyl-1-naphthoate = S-adenosyl-L-homocysteine + 3-methoxy-5-methyl-1-naphthoate

## Reactions in KEGG
- S-Adenosyl-L-methionine + 3-Hydroxy-5-methyl-1-naphthoate <=> S-Adenosyl-L-homocysteine + 3-Methoxy-5-methyl-1-naphthoate (R10962)

## Substrates
- S-adenosyl-L-methionine; 3-hydroxy-5-methyl-1-naphthoate

## Products
- S-adenosyl-L-homocysteine; 3-methoxy-5-methyl-1-naphthoate

Name of this enzyme: 3-hydroxy-5-methyl-1-naphthoate 3-O-methyltransferase
EC 2.1.1.302
Class: Transferases > Transferring one-carbon groups > Methyltransferases
Systematic name: S-adenosyl-L-methionine:3-hydroxy-5-methyl-1-naphthoate 3-O-methyltransferase
Also called: AziB2

## Comment
- The enzyme from the bacterium Streptomyces sahachiroi is involved in the biosynthesis of 3-methoxy-5-methyl-1-naphthoate, a component of of the the antitumor antibiotic azinomycin B.

## Orthologs
- 3-hydroxy-5-methyl-1-naphthoate 3-O-methyltransferase (aziB2, K21377)

## History
- EC 2.1.1.302 created 2014

## References
- Ding W et al. Biosynthesis of 3-methoxy-5-methyl naphthoic acid and its incorporation into the antitumor antibiotic azinomycin B. Mol Biosyst 6:1071-81 (2010) PMID:20485749
